Ortholog: LysR family transcriptional regulator, tdc operon transcriptional activator
KEGG ortholog K07592
Symbol: tdcA

Functional classification
- KEGG Orthology (KO) > Brite Hierarchies > Protein families: genetic information processing > Transcription factors
- Transcription factors > Prokaryotic type > Helix-turn-helix > LysR family

Genes in model organisms
- Escherichia coli K-12 MG1655: tdcA

Cross-references
- COG: COG0583

References
- Goss TJ and Datta P. Molecular cloning and expression of the biodegradative threonine dehydratase gene (tdc) of Escherichia coli K12. Mol Gen Genet 201:308-14 (1985) PMID:3003533
- Ganduri YL et al. TdcA, a transcriptional activator of the tdcABC operon of Escherichia coli, is a member of the LysR family of proteins. Mol Gen Genet 240:395-402 (1993) PMID:8413189
